Complex: ACVR1-BMPR2 receptor complex
Species: Homo sapiens
Database: CORUM
Description: The kinase domain of the type I receptor ALK2 (ACVR1) and type II receptor BMPR2 form a heterodimeric complex via their C-terminal lobes. The heterodimer serves as scaffold for assembly of the active tetrameric receptor complexes and is essential for ligand-induced receptor signaling.
Synonyms: ALK2-BMPR2 receptor complex
Functions: transforming growth factor beta receptor signaling pathway; BMP signaling pathway; BMP receptor activity
Cell line: in vitro; HCT116 cells
Purification: mass spectrometry study of hydrogen/deuterium exchange; function-based confidence
Reference: PMID 34400635

Subunits (2):
- ACVR1 (activin A receptor type 1): Activin receptor type-1
- BMPR2 (bone morphogenetic protein receptor type 2): Bone morphogenetic protein receptor type-2
